LAMP2 (Homo sapiens): relations recorded in PhosphoSitePlus

LAMP2 has its phosphorylation controlled by MAPK14 [PMID 29176575, 33685990].